References for The Lipid-linked Sugar Translocase (LST) Family (TC 2.A.129)

Adams, M.M., G.E. Allison, and N.K. Verma. (2001). Type IV O antigen modification genes in the genome of Shigella flexneri NCTC 8296. Microbiology 147: 851-860.
Bogomolnaya, L.M., C.A. Santiviago, H.J. Yang, A.J. Baumler, and H.L. Andrews-Polymenis. (2008). ''Form variation'' of the O12 antigen is critical for persistence of Salmonella Typhimurium in the murine intestine. Mol. Microbiol. 70: 1105-1119.
De Lay, N.R. and J.E. Cronan. (2008). Genetic interaction between the Escherichia coli AcpT phosphopantetheinyl transferase and the YejM inner membrane protein. Genetics 178: 1327-1337.
Guan, S., D.A. Bastin, and N.K. Verma. (1999). Functional analysis of the O antigen glucosylation gene cluster of Shigella flexneri bacteriophage SfX. Microbiology 145(Pt5): 1263-1273.
Kolly, G.S., R. Mukherjee, E. Kilacsková, L.A. Abriata, M. Raccaud, J. Blaško, C. Sala, M. Dal Peraro, K. Mikušová, and S.T. Cole. (2015). GtrA Protein Rv3789 Is Required for Arabinosylation of Arabinogalactan in Mycobacterium tuberculosis. J. Bacteriol. 197: 3686-3697.
Korres, H., M. Mavris, R. Morona, P.A. Manning, and N.K. Verma. (2005). Topological analysis of GtrA and GtrB proteins encoded by the serotype-converting cassette of Shigella flexneri. Biochem. Biophys. Res. Commun. 328: 1252-1260.
Vander Byl, C. and A.M. Kropinski. (2000). Sequence of the genome of Salmonella bacteriophage P22. J. Bacteriol. 182: 6472-6481.